EC 1.14.13.92: phenylacetone monooxygenase (BRENDA) (part 2 of 3)
Variants in Thermobifida fusca: construction of three mutants P1-P3 by elimination of a bulge loop region, involving residues Ser441, Ala442, and Leu443, leading to enhanced substrate enantioselectivity of Baeyer-Villiger reactions while maintaining high thermal stability, overview [Bocola 2005]; engineering of three highly stereoselective mutants of the thermally stable phenylacetone monooxygenase as practical catalysts for enantioselective Baeyer-Villiger oxidations of several ketones on a preparative scale under in vitro conditions, optimization of the method including a coupled cofactor-regeneration system, reaction mechanism, overview [Schulz 2005]; R337A (site-directed mutagenesis, the mutant is still able to form and stabilize the C4a-peroxyflavin intermediate, but loses the ability to convert phenylacetone or benzyle methylsulfide) [Torres Pazmino 2008]; R337K (site-directed mutagenesis, the mutant is still able to form and stabilize the C4a-peroxyflavin intermediate, but loses the ability to convert phenylacetone or benzyle methylsulfide) [Torres Pazmino 2008]; M446G (enzyme has altered activity and substrate specificity) [Rioz-Martinez 2009]; P440F (higher subtrate variability, temperature optimum at 50C with range from 45-56C) [Reetz 2009]; P440H (higher subtrate variability, temperature optimum at 50C with range from 45-56C) [Reetz 2009]; P440I (higher subtrate variability, temperature optimum at 50C with range from 45-56C) [Reetz 2009]; P440L (higher subtrate variability, temperature optimum at 50C with range from 45-56C) [Reetz 2009]; P440N (higher subtrate variability, temperature optimum at 50C with range from 45-56C) [Reetz 2009]; P440T (higher subtrate variability, temperature optimum at 50C with range from 45-56C) [Reetz 2009]; P440Y (higher subtrate variability, temperature optimum at 50C with range from 45-58C) [Reetz 2009]; H220A (site-directed mutagenesis) [Dudek 2010]; H220D (site-directed mutagenesis) [Dudek 2010]; H220E (site-directed mutagenesis, H220E mutant performs worse than wild-type PAMO with both coenzymes NADPH and NADH) [Dudek 2010]; H220F (site-directed mutagenesis) [Dudek 2010]; H220N (site-directed mutagenesis, the mutant shows about 3fold improvement in the catalytic efficiency with NADH while the catalytic efficiency with NADPH is hardly affected) [Dudek 2010]; H220Q (site-directed mutagenesis, the mutant shows about 3fold improvement in the catalytic efficiency with NADH while the catalytic efficiency with NADPH is hardly affected) [Dudek 2010]
Variants in Thermobifida fusca: H220Q/K336H (site-directed mutagenesis) [Dudek 2010]; H220Q/K336N (site-directed mutagenesis) [Dudek 2010]; H220T (site-directed mutagenesis) [Dudek 2010]; H220W (site-directed mutagenesis) [Dudek 2010]; K336H (site-directed mutagenesis) [Dudek 2010]; K336N (site-directed mutagenesis) [Dudek 2010]; R217A (site-directed mutagenesis) [Dudek 2010]; R217L (site-directed mutagenesis) [Dudek 2010]; T218A (site-directed mutagenesis) [Dudek 2010]; A435Y (the mutant is active only with bicyclo[3.2.0]hept-2-en-6-one) [Dudek 2011]; A435Y (the mutant shows less than 3% of wild type activity) [Dudek 2011]; A442G (the mutant shows 75% of wild type activity) [Dudek 2011]; C65V (the mutant shows 94% of wild type activity) [Dudek 2011]; C65V/I67T (the mutant shows 47% of wild type activity) [Dudek 2011]; C65V/I67T/Q152F/S441A/A442G (the mutant shows 31% of wild type activity) [Dudek 2011]; C65V/I67T/Q93W (the mutant shows 54% of wild type activity) [Dudek 2011]; I339S (the mutant shows 81% of wild type activity) [Dudek 2011]; I67T (the mutant shows 16% of wild type activity) [Dudek 2011]; I67T/L338P (the mutant shows less than 3% of wild type activity) [Dudek 2011]; I67T/L338P/A435Y/A442G (the mutant shows less than 3% of wild type activity) [Dudek 2011]; I67T/L338P/A435Y/A442G/L443F/S444C (the mutant shows less than 3% of wild type activity) [Dudek 2011]; L153G (inactive) [Dudek 2011]; L153G (the mutant shows less than 3% of wild type activity) [Dudek 2011]; L338P (the mutant shows 59% of wild type activity) [Dudek 2011]; L443F (the mutant shows 65% of wild type activity) [Dudek 2011]; L447P (the mutant shows 85% of wild type activity) [Dudek 2011]; M446G (the mutant shows 49% of wild type activity and is able to convert 1-indanone to 1-isochromanone) [Dudek 2011]; Q152F (the mutant shows 35% of wild type activity) [Dudek 2011]; Q152F/A442G (the mutant shows 37% of wild type activity) [Dudek 2011]; Q152F/S441A/A442G (the mutant shows 33% of wild type activity) [Dudek 2011]; Q93W (the mutant shows 65% of wild type activity) [Dudek 2011]; Q93W/A442G/S444C/M446G/L447P (the mutant shows 38% of wild type activity) [Dudek 2011]; Q93W/S441A/A442G/S444C/M446G/L447P (the mutant shows 40% of wild type activity) [Dudek 2011]; S441A (the mutant shows 73% of wild type activity) [Dudek 2011]; S441A/A442G (the mutant shows 56% of wild type activity) [Dudek 2011]; S441A/A442G/S444C/M446G/L447P (the mutant shows 41% of wild type activity) [Dudek 2011]; S444C (the mutant shows 66% of wild type activity) [Dudek 2011]
Variants in Thermobifida fusca: V54I (the mutant shows 65% of wild type activity) [Dudek 2011]; V54I/C65V/I67T/Q93W/I339S/S441A/A442G/S444C/M446G/L447P (the mutant shows 5% of wild type activity) [Dudek 2011]; V54I/C65V/I67T/Q93W/Q152F/I339S/S441A/A442G/S444C/M446G/L447P (the mutant shows less than 3% of wild type activity) [Dudek 2011]; V54I/C65V/I67T/Q93W/Q152F/L153G/I339S/S441A/A442G/S444C/M446G/L447P (the mutant shows less than 3% of wild type activity) [Dudek 2011]; P253F/G254A/R258M/L443F (the mutant shows the same thermostability as the wild type enzyme while it displays an extended substrate spectrum) [Dudek 2013]; W501A (the mutant shows reduced activity compared to the wild type enzyme) [Dudek 2013]; M446G (the mutant retains wild type thermostability and produces an altered substrate binding pocket, leading to substantial changes in substrate specificity and enantioselectivity towards sulfides and ketones) [de Gonzalo 2012]; A442P (random/saturation mutagenesis, the mutant is active with cyclohexanone, in contrast to the wild-type enzyme, and catalyzes its conversion to epsilon-caprolactone at 81% conversion rate) [Parra 2015]; A442P/ L443I/S444Q (random and site-directed mutagenesis, the mutant is active with cyclohexanone, in contrast to the wild-type enzyme, and catalyzes its conversion to epsilon-caprolactone at 43% conversion rate) [Parra 2015]; A442P/ L443V/S444Q (random and site-directed mutagenesis, the mutant is active with cyclohexanone, in contrast to the wild-type enzyme, and catalyzes its conversion to epsilon-caprolactone at 45% conversion rate) [Parra 2015]; A442P/L443I (random/saturation mutagenesis, the mutant is active with cyclohexanone, in contrast to the wild-type enzyme, and catalyzes its conversion to epsilon-caprolactone at 45% conversion rate) [Parra 2015]; A442P/L443L/S444Q (random and site-directed mutagenesis, the mutant is active with cyclohexanone, in contrast to the wild-type enzyme, and catalyzes its conversion to epsilon-caprolactone at 41% conversion rate) [Parra 2015]; A442P/L443T/S444Q (random and site-directed mutagenesis, the mutant is active with cyclohexanone, in contrast to the wild-type enzyme, and catalyzes its conversion to epsilon-caprolactone at 56% conversion rate) [Parra 2015]; A442P/L443V (random/saturation mutagenesis, the mutant is active with cyclohexanone, in contrast to the wild-type enzyme, and catalyzes its conversion to epsilon-caprolactone at 90% conversion rate) [Parra 2015]; A442P/L443W (random/saturation mutagenesis, the mutant is active with cyclohexanone, in contrast to the wild-type enzyme, and catalyzes its conversion to epsilon-caprolactone at 74% conversion rate) [Parra 2015]
Variants in Thermobifida fusca: A442P/L443W/ S444Q (random and site-directed mutagenesis, the mutant is active with cyclohexanone, in contrast to the wild-type enzyme, and catalyzes its conversion to epsilon-caprolactone at 33% conversion rate) [Parra 2015]; L443V (random/saturation mutagenesis, the mutant is active with cyclohexanone, in contrast to the wild-type enzyme, and catalyzes its conversion to epsilon-caprolactone at 53% conversion rate) [Parra 2015]; L443V/S444M (random/saturation mutagenesis, the mutant is active with cyclohexanone, in contrast to the wild-type enzyme, and catalyzes its conversion to epsilon-caprolactone at 53% conversion rate) [Parra 2015]; L443V/S444Q (random/saturation mutagenesis, the mutant is active with cyclohexanone, in contrast to the wild-type enzyme, and catalyzes its conversion to epsilon-caprolactone at 40-45% conversion rate) [Parra 2015]; L443V/S444Q (random/saturation mutagenesis, the mutant is active with cyclohexanone, in contrast to the wild-type enzyme, and catalyzes its conversion to epsilon-caprolactone at 59% conversion rate) [Parra 2015]; L443V/S444T (random/saturation mutagenesis, the mutant is active with cyclohexanone, in contrast to the wild-type enzyme, and catalyzes its conversion to epsilon-caprolactone at 57% conversion rate) [Parra 2015]; directed evolution of phenylacetone monooxygenase as an active catalyst for the Baeyer-Villiger conversion of cyclohexanone to caprolactone using iterative saturation mutagenesis, mutant screening, overview. Molecular dynamics simulations and induced fit docking of wild-type and mutant enzymes with cyclohexanone. The mutants are used in the whole cell system of Escherichia coli cells [Parra 2015]; Q93N/P94D/P440F (random/saturation mutagenesis, the mutant is active with cyclohexanone, in contrast to the wild-type enzyme, and catalyzes its conversion to epsilon-caprolactone at low rate) [Parra 2015]; S441D/A442E (random/saturation mutagenesis, the mutant is active with cyclohexanone, in contrast to the wild-type enzyme, and catalyzes its conversion to epsilon-caprolactone at 73% conversion rate) [Parra 2015]; S441G/A442P/L443T/S444Q (site-directed mutagenesis, the mutant is active with cyclohexanone, in contrast to the wild-type enzyme, and catalyzes its conversion to epsilon-caprolactone at about 90% conversion rate) [Parra 2015]; S441G/A442T (random/saturation mutagenesis, the mutant is active with cyclohexanone, in contrast to the wild-type enzyme, and catalyzes its conversion to epsilon-caprolactone at 48% conversion rate) [Parra 2015]
Variants in Thermobifida fusca: S441H (random/saturation mutagenesis, the mutant is active with cyclohexanone, in contrast to the wild-type enzyme, and catalyzes its conversion to epsilon-caprolactone at 34% conversion rate) [Parra 2015]; S441H/A442P (random/saturation mutagenesis, the mutant is active with cyclohexanone, in contrast to the wild-type enzyme, and catalyzes its conversion to epsilon-caprolactone at 78% conversion rate) [Parra 2015]; rational engineering of enzyme PAMO for wide applications in industrial biocatalysis, in particular, in the biotransformation of long-chain aliphatic oils into potential biodiesels [Carvalho 2017]; C65D (site-directed mutagenesis, the engineered TfPAMO variant acts as an NADPH oxidase, it shows an extremely high rate of uncoupling compared with the wild-type enzyme. The mutant is not effective in stabilizing the C(4alpha)-peroxyflavin intermediate. For TfPAMO C65D, hydrogen peroxide and superoxide levels are highest at pH 9.0) [Gran-Scheuch 2021]; C65D (site-directed mutagenesis) [Seo 2022]; C65D/M446I (site-directed mutagenesis) [Seo 2022]; C65D/M446I/Y495I (site-directed mutagenesis, the M446I and Y495I mutations do not have significant influence on the NADPH oxidation activities. The triple mutant, which shows the greatest stability to H2O2, exhibits the highest catalytic activity (kcat) for NADPH oxidation. Thus, the oxidative stability is not markedly related to the NADPH oxidation and H2O2 generation rates) [Seo 2022]; C65D/M446I/Y517I (site-directed mutagenesis, the M446I mutation does not have significant influence on the NADPH oxidation activities. The residual activity of this triple mutant variant remains unchanged during incubation with externally added H2O2. The variant completely loses the catalytic activity after 1 hour when H2O2 is generated in situ from NADPH oxidation. This fast deactivation of the C65D/M446I/Y517I variant leads to oxidation of only 10% of NADPH added. The Y517I mutation in C65D/M446I variant appears to result in blocking of the H2O2 exit and entrance path. The H2O2 generated in the active site might remain there, oxidizing amino acid residues in vicinity of the active site. The low catalytic activity of the C65D/M446I/Y517I variant for NADPH oxidation suggests that the Y517I mutation results in not only blocking of the H2O2 migration path but also modification of the active site structure) [Seo 2022]; a rational approach is used to improve the robustness of enzymes, in particular, Baeyer-Villiger monooxygenases (BVMOs) against H2O2. The enzyme access tunnels, which may serve as exit paths for H2O2 from the active site to the bulk, are predicted by using the CAVER and/or protein energy landscape exploration (PELE) software for mutant PAMO_C65D from Thermobifida fusca. The amino acid residues, which are susceptible to oxidation by H2O2 (e.g. methionine and tyrosine) and located in vicinity of the predicted H2O2 migration paths, are substituted with less reactive or inert amino acids (e.g. leucine and isoleucine), leading to design of H2O2-resistant enzyme variants [Seo 2022]
Variants in Thermobifida fusca: addition of the dimerization-docking and anchoring domain (RIDD-RIAD) system to the C-terminus of the NADPH-dependent Baeyer-Villiger monooxygenase phenylacetone monooxygenase (PAMO) and the NADPH-regenerating enzyme (phosphite dehydrogenase, PTDH, EC 1.20.1.1) allowing self-assembly based on specific protein-protein interactions between both peptides and allow tuning of the ratio of the targeted enzymes as the RIAD peptide binds to two RIDD peptides. Several RIDD/RIAD-tagged PAMO and PTDH variants are successfully overproduced in Escherichia coli and subsequently purified. Complementary tagged enzymes are mixed and analyzed for their oligomeric state, stability, and activity. Complexes are formed in the case of some specific combinations (PAMORIAD-PTDHRIDD and PAMORIAD/RIAD-PTDHRIDD). These enzyme complexes display similar catalytic activity when compared with the PTDH-PAMO fusion enzyme. The thermostability of PAMO in these complexes is retained while PTDH displays somewhat lower thermostability [Purwani 2021]; I67A site-directed mutagenesis, the mutant shows no activity with cyclohexanone like the wild-type enzyme [Yang 2019]; I67A/P440F site-directed mutagenesis, the mutant shows high activity with cyclohexanone, 95.1% conversion after 4 h [Yang 2019]; I67C site-directed mutagenesis, the mutant shows no activity with cyclohexanone like the wild-type enzyme [Yang 2019]; I67C/P440F site-directed mutagenesis, the mutant shows high activity with cyclohexanone, 92.4% conversion after 4 h [Yang 2019]; I67C/P440F/A442F/L443D site-directed mutagenesis, the mutant shows moderate activity with cyclohexanone [Yang 2019]; I67C/P440Y site-directed mutagenesis, the mutant shows moderate activity with cyclohexanone [Yang 2019]; I67G site-directed mutagenesis, the mutant shows no activity with cyclohexanone like the wild-type enzyme [Yang 2019]; I67G/P440F site-directed mutagenesis, the mutant shows high activity with cyclohexanone, 87.5% conversion after 4 h [Yang 2019]; I67Y site-directed mutagenesis, the mutant shows no activity with cyclohexanone like the wild-type enzyme [Yang 2019]; I67Y/P440F site-directed mutagenesis, the mutant shows high activity with cyclohexanone, 97.8% conversion after 4 h [Yang 2019]; I67Y/P440Y site-directed mutagenesis, the mutant shows high activity with cyclohexanone [Yang 2019]; expanding the substrate scope of a thermostable phenylacetone monooxygenase (PAMO) to cyclohexanone by using site-directed mutagenesis. Several mutants are found to be active with cyclohexanone for which wild-type PAMO shows no activity. There is possible additive or cooperative effect existing between I67 and P440. Based on the thermostable PAMO scaffold, a chimeric PAMO-CHMO enzyme mutant is created, which shows no activity on cyclohexanone [Yang 2019]
Variants in Thermobifida fusca: P440F site-directed mutagenesis, the mutant shows high activity with cyclohexanone, 50.2% conversion after 4 h [Yang 2019]; P440H site-directed mutagenesis, the mutant shows low activity with cyclohexanone [Yang 2019]; P440I site-directed mutagenesis, the mutant shows low activity with cyclohexanone [Yang 2019]; P440W site-directed mutagenesis, the mutant shows high acticity with cyclohexanone [Yang 2019]; P440Y site-directed mutagenesis, the mutant shows low activity with cyclohexanone [Yang 2019]; rational engineering of PAMO for wide applications in industrial biocatalysis, in particular, in the biotransformation of long-chain aliphatic oils into potential biodiesels [Carvalho 2018]; P253F/G254A/R258M/L443F (site-directed mutagenesis, the engineered mutant quadruple enzyme variant P253F/G254A/R258M/L443F exhibits significantly improved activity towards 2-octanone compared to wild-type. A remarkable movement of L289 is crucial for a reshaping of the active site of the quadruple variant so as to prevent the aliphatic substrate from moving away from the C4a-peroxyflavin, thus enabling it to keep a catalytically relevant pose during the oxygenation process, substrate specificity compared to wild-type) [Carvalho 2018]; R258A (site-directed mutagenesis, when the substrate 2-octanone binds to the R258A mutant, a significant change in the position of the hexyl tail of the substrate is observed, altered substrate specificity compared to wild-type) [Carvalho 2018]; R258M (site-directed mutagenesis, the R258M mutation significantly affects pose of 2-octanone, since the hexyl tail moves towards M258, substrate specificity compared to wild-type) [Carvalho 2018]
Subunits in Thermobifida fusca: monomer (1 * 65000, SDS-PAGE, small amount of approx. 7% is present as a dimer) [Fraaije 2005]; structure analysis, the enzyme exhibits a two-domain architecture, and a bulge loop region [Bocola 2005]; model of the three-dimensional structure of PAMO, overview [Zambianchi 2007]; monomer (x * 62000, SDS-PAGE) [Parshin 2020]
Molecular weight in Thermobifida fusca: 65000 Da (1 * 65000, SDS-PAGE, small amount of approx. 7% is present as a dimer) [Fraaije 2005]
pH optimum in Thermobifida fusca: 8 [Fraaije 2005]; 8 (assay at) [Schulz 2005, Rodriguez 2008, Gran-Scheuch 2021, Seo 2022]; 9 (assay at) [De Gonzalo 2006]; 7.5 (assay at) [Torres Pazmino 2008, Parshin 2020, Purwani 2021]; 9 (enzyme activity is high from pH 9 to pH 10.5) [Rioz-Martinez 2009]; 7.5-9 (assay at) [Dudek 2010]; 8 (in vitro assay at) [Parra 2015]; 7.4 (assay at) [Carvalho 2018]
pH range in Thermobifida fusca: 7-9 (more than 80% of maximal activity) [Fraaije 2005]; 7-10 (pH profile, and dependence of the enantioselectivity of the reaction, overview) [Zambianchi 2007]; 6-10 (activity range, profile overview) [Gran-Scheuch 2021]
Temperature optimum in Thermobifida fusca: 70 °C (4fold higher activity when compared with the activity at 25°C) [Fraaije 2005]; 25 °C (assay at) [Bocola 2005, De Gonzalo 2006, de Gonzalo 2005, Torres Pazmino 2008, Gran-Scheuch 2021, Purwani 2021, Carvalho 2018]; 40 °C (assay at) [Schulz 2005]; 27 °C (assay at) [Zambianchi 2007]; 30 °C (assay at) [Rodriguez 2008, Seo 2022, Parshin 2020]; 56 °C [Reetz 2009]; 25-30 °C (assay at) [Dudek 2010]; 25 °C (in vitro assay at) [Parra 2015]; 30-37 °C (in vivo assay at) [Parra 2015]; 25 assay at, substrate phenylacetone [Yang 2019]; 45 assay at, substrate cyclohexanone [Yang 2019]
Temperature range in Thermobifida fusca: 45-58 °C (at 58C 75% of enzyme activity remains, at 60C activity is nearly zero, at 45C enzyme is fully active) [Reetz 2009]
Thermal stability in Thermobifida fusca: 52 °C (50% loss of activity after 24 h and 48 h in the absence and presence of FAD, respectively) [Fraaije 2005]; 60 °C (the wild type enzyme has a melting temperature of 60°C) [Dudek 2013]; 57.5 °C (Tm value for enzyme PAMO mutant A442P/L443V) [Parra 2015]; 58.5 °C (Tm value for enzyme PAMO mutant S441G/A442P/L443T/S444Q) [Parra 2015]; 60.5 °C (Tm value for wild-type enzyme PAMO) [Parra 2015]
Stability in Thermobifida fusca: PAMO that has been activated at 50°C can be stored for several days at room temperature without any loss in activity [Fraaije 2005]; detergents stabilize the enzyme, best by Tween-20 at 0.1% v/v [Schulz 2005]
Organic solvents in Thermobifida fusca: 2-pentanol (as a sacrificial substrate) [Schulz 2005]; cyclohexane (stabilizes the enzyme, best organic solvent, inactivation of the enzyme within 5 min) [Schulz 2005]; isopropanol (the most effective stoichiometric sacrificial electron donor, optimal at 5% v/v) [Schulz 2005]; methyl tert-butyl ether (stabilizes the enzyme, inactivation of the enzyme within below 5 min) [Schulz 2005]; the initial activity of wild type enzyme is not affected by 10% (v/v) 1,4-dioxane [Dudek 2013]; Methanol (methanol induces a significant increase of enzyme activity (up to 5fold), which is optimal at 20% (v/v)) [de Gonzalo 2012]
Crystal structure in Thermobifida fusca: crystals are grown at 20°C by vapor diffusion, hanging drops are formed by mixing equal volumes of 18 mg/ml protein in 5 mM FAD and 50 mM sodium phosphate, pH 7.0, and of a well solution consisting of 1.5 M ammonium sulfate and 500 mM lithium chloride, crystals diffract to 1.7 A resolution [Malito 2004]; PAMO crystal structure analysis, comparison to cyclohexanone monooxygenase, EC 1.14.13.22 [Bocola 2005]
Cloning in Thermobifida fusca: expression in Escherichia coli [Fraaije 2005, Malito 2004]; expression of His-tagged wild-type and mutant enzymes in Escherichia coli [Torres Pazmino 2008]; overexpressed in Escherichia coli [Rioz-Martinez 2009]; expressed in Escherichia coli Top10 cells [Reetz 2009]; expression of His-tagged wild-type and mutant PAMOs in Escherichia coli strain TOP10 [Dudek 2010]; expressed in Escherichia coli BL21(DE3) cells [Dudek 2013]; gene pamO, recombinant expression of His-tagged enzyme in three different forms (C, N, and L) concerning the position of His-tag in Escherichia coli strain BL21(DE3), the His-tag locates at the N- and C-termini of the enzyme (PAMO N and PAMO C, respectively), PAMO L describes a construct with the His-tag distanced from the enzyme C-terminus with an additional 19-amino acid sequence, the enzyme forms do not show great differences in catalytic activity. No use of the arabinose promoter in the expression system [Parshin 2020]; recombinant expression of His-tagged wild-type and mutant enzymes in Escherichia coli [Purwani 2021]
Purification in Thermobifida fusca: recombinant PAMO [Fraaije 2005, Malito 2004]; recombinant His-tagged wild-type and mutant enzymes from Escherichia coli [Torres Pazmino 2008]; recombinant His-tagged wild-type and mutant PAMOs from Escherichia coli strain TOP10 by nickel affinity chromatography [Dudek 2010]; recombinant C-terminally His-tagged enzyme from Escherichia coli strain BL21(DE3) by one-step nickel affinity chromatography to near-homogeneity [Parshin 2020]
Application in Thermobifida fusca: synthesis (the thermally stable phenylacetone monooxygenase and engineered mutants can be used as a practical catalysts for enantioselective Baeyer-Villiger oxidations of several ketones on a preparative scale under in vitro conditions, overview) [Schulz 2005]; synthesis (the enzyme has catalytic potential as a biocatalyst) [de Gonzalo 2005]; synthesis (usage of the enzyme for asymmetric sulfooxidation of thioanisole and of racemic 2-phenylpropionaldehyde in a Baeyer-Villiger oxidation reaction) [Zambianchi 2007]; synthesis (the enzyme is useful for kinetic resolution of a set of racemic substituted 3-phenylbutan-2-ones and synthesis of enantiopure compounds, overview) [Rodriguez 2008]; synthesis (phenylacetone monooxygenase (PAMO) is an exceptionally robust Baeyer-Villiger monooxygenase, which makes it ideal for potential industrial applications, usage as an active catalyst for the Baeyer-Villiger conversion of cyclohexanone to caprolactone, which is important as monomer in polymer science) [Parra 2015]; synthesis (phenylacetone monooxygenase (PAMO) is the most stable and thermo-tolerant member of the Baeyer-Villiger monooxygenase family, and the engineered enzyme is useful for the synthesis of industrially relevant compounds, in particular, in the biotransformation of long-chain aliphatic oils into potential biodiesels) [Carvalho 2017]; synthesis (the H2O2-resistant enzyme variants are robust biocatalysts for synthetic applications) [Seo 2022]; synthesis (phenylacetone monooxygenase (PAMO) catalyzes oxidation of ketones with molecular oxygen and NADPH with the formation of esters. PAMO demonstrates high catalytic constants in the oxidation of benzylacetone and other structurally similar aromatic ketones and can be used in the synthesis of flavoring substances, since the ester formed by benzylacetone oxidation has a pronounced fruity smell) [Parshin 2020]; synthesis (the enzyme is an ideal candidate for the synthesis of industrially relevant ester or lactone compounds. But its limited substrate scope has largely limited its industrial applications. The engineered mutant quadruple enzyme variant P253F/G254A/R258M/L443F exhibits significantly improved activity towards 2-octanone) [Carvalho 2018]
Names used in Thermobifida fusca: Baeyer-Villiger monooxygenase [Fraaije 2005, Rioz-Martinez 2009, Reetz 2009, Dudek 2013]; BVMO [Fraaije 2005, Rioz-Martinez 2009, Reetz 2009]; PAMO [Fraaije 2005, Malito 2004, Bocola 2005, Schulz 2005, De Gonzalo 2006, de Gonzalo 2005, Zambianchi 2007, Torres Pazmino 2008, Rodriguez 2008, Rioz-Martinez 2009, Reetz 2009, Dudek 2010, Dudek 2011, Dudek 2013, de Gonzalo 2012, Andrade 2011, Rodriguez 2012, Parra 2015, Carvalho 2017, Gran-Scheuch 2021, Seo 2022, Parshin 2020, Purwani 2021, Yang 2019, Carvalho 2018]; the enzyme belongs to the Baeyer-Villiger monooxygenases [Bocola 2005, de Gonzalo 2005]; the enzyme belongs to the Baeyer-Villiger monooxygenases, BVMOs [De Gonzalo 2006]; M-PAMO (mutant M446G of phenylacetone monooxygenase, phenylacetone monooxygenase mutein) [Rioz-Martinez 2009]; phenylacetone monooxygenase [Rioz-Martinez 2009, Reetz 2009]; Tf PAMO [Gran-Scheuch 2021]
KM (mM) in Thermobifida fusca: steady-state kinetics of wild-type and mutant enzymes [Yang 2019]; 0.1037 cyclohexanone mutant P440F, pH 8.0, 45°C [Yang 2019]; 0.2107 cyclohexanone mutant I67Y/P440F, pH 8.0, 45°C [Yang 2019]; 0.2595 cyclohexanone mutant I67G/P440F, pH 8.0, 45°C [Yang 2019]; 0.3472 cyclohexanone mutant I67A/P440F, pH 8.0, 45°C [Yang 2019]; 0.4412 cyclohexanone mutant I67C/P440F, pH 8.0, 45°C [Yang 2019]
Temperature Stability [°C] in Thermobifida fusca: 50 PAMO exhibits high thermostability and activity at 50°C [Yang 2019]
kcat (1/s) in Thermobifida fusca: 0.0456 cyclohexanone mutant I67Y/P440F, pH 8.0, 45°C [Yang 2019]; 0.0653 cyclohexanone mutant P440F, pH 8.0, 45°C [Yang 2019]; 0.1324 cyclohexanone mutant I67G/P440F, pH 8.0, 45°C [Yang 2019]; 0.1364 cyclohexanone mutant I67A/P440F, pH 8.0, 45°C [Yang 2019]; 0.198 cyclohexanone mutant I67C/P440F, pH 8.0, 45°C [Yang 2019]
pH Optimum in Thermobifida fusca: 8 assay at [Yang 2019]
kcat/KM (1/mM/s) in Thermobifida fusca: 0.216 cyclohexanone mutant I67Y/P440F, pH 8.0, 45°C [Yang 2019]; 0.393 cyclohexanone mutant I67A/P440F, pH 8.0, 45°C [Yang 2019]; 0.449 cyclohexanone mutant I67C/P440F, pH 8.0, 45°C [Yang 2019]; 0.51 cyclohexanone mutant I67G/P440F, pH 8.0, 45°C [Yang 2019]; 0.63 cyclohexanone mutant P440F, pH 8.0, 45°C [Yang 2019]

References:
[Fraaije 2005] Fraaije, M.W.; Wu, J.; Heuts, D.P.; van Hellemond, E.W.; Spelberg, J.H.; Janssen, D.B. Discovery of a thermostable Baeyer-Villiger monooxygenase by genome mining (2005), Appl. Microbiol. Biotechnol., 66, 393-400.
[Malito 2004] Malito, E.; Alfieri, A.; Fraaije, M.W.; Mattevi, A. Crystal structure of a Baeyer-Villiger monooxygenase (2004), Proc. Natl. Acad. Sci. USA, 101, 13157-13162.
[Bocola 2005] Bocola, M.; Schulz, F.; Leca, F.; Vogel, A.; Fraaije, M.W.; Reetz, M.T. Converting phenylacetone monooxygenase into phenylcyclohexanone monooxygenase by rational design: towards practical Baeyer-Villiger monooxygenases (2005), Adv. Synth. Catal., 347, 979-986.
[Schulz 2005] Schulz, F.; Leca, F.; Hollmann, F.; Reetz, M.T. Towards practical biocatalytic Baeyer-Villiger reactions: applying a thermostable enzyme in the gram-scale synthesis of optically active lactones in a two-liquid-phase system (2005), Beilstein J. Org. Chem., 1, 10.
[De Gonzalo 2006] De Gonzalo, G.; Ottolina, G.; Zambianchi, F.; Fraaije, M.W.; Carrea, G. Biocatalytic properties of Baeyer-Villiger monooxygenases in aqueous-organic media (2006), J. Mol. Catal. B, 39, 91-97.
[de Gonzalo 2005] de Gonzalo, G.; Torres Pazmino, D.E.; Ottolina, G.; Fraaije, M.W.; Carrea, G. Oxidations catalyzed by phenylacetone monooxygenase from Thermobifida fusca (2005), Tetrahedron, 16, 3077-3083.
[Zambianchi 2007] Zambianchi, F.; Fraaije, M.W.; Carrea, G.; de Gonzalo, G.; Rodriguez, C.; Gotor, V.; Ottolina, G. Titration and assignment of residues that regulate the enantioselectivity of phenylacetone monooxygenase (2007), Adv. Synth. Catal., 349, 1327-1331.
[Torres Pazmino 2008] Torres Pazmino, D.E.; Baas, B.J.; Janssen, D.B.; Fraaije, M.W. Kinetic mechanism of phenylacetone monooxygenase from Thermobifida fusca (2008), Biochemistry, 47, 4082-4093.
[Rodriguez 2008] Rodriguez, C.; de Gonzalo, G.; Torres Pazmino, D.E.; Fraaije, M.W.; Gotor, V. Selective Baeyer-Villiger oxidation of racemic ketones in aqueous-organic media catalyzed by phenylacetone monooxygenase (2008), Tetrahedron Asymmetry, 19, 197-203.
[Rioz-Martinez 2009] Rioz-Martinez, A.; De Gonzal, D.G.; Torres Pazmino, D.; Fraaije, M.; Gotor, V. Enzymatic Baeyer-Villiger oxidation of benzo-fused ketones: Formation of regiocomplementary lactones (2009), Eur. J. Org. Chem., 2009, 2526-2532.
[Reetz 2009] Reetz, M.T.; Wu, S. Laboratory evolution of robust and enantioselective Baeyer-Villiger monooxygenases for asymmetric catalysis (2009), J. Am. Chem. Soc., 131, 15424-15432.
[Dudek 2010] Dudek, H.M.; Torres Pazmino, D.E.; Rodriguez, C.; de Gonzalo, G.; Gotor, V.; Fraaije, M.W. Investigating the coenzyme specificity of phenylacetone monooxygenase from Thermobifida fusca (2010), Appl. Microbiol. Biotechnol., 88, 1135-1143.
[Dudek 2011] Dudek, H.M.; de Gonzalo, G.; Pazmino, D.E.; Stepniak, P.; Wyrwicz, L.S.; Rychlewski, L.; Fraaije, M.W. Mapping the substrate binding site of phenylacetone monooxygenase from Thermobifida fusca by mutational analysis (2011), Appl. Environ. Microbiol., 77, 5730-5738.
[Dudek 2013] Dudek, H.M.; Fink, M.J.; Shivange, A.V.; Dennig, A.; Mihovilovic, M.D.; Schwaneberg, U.; Fraaije, M.W. Extending the substrate scope of a Baeyer-Villiger monooxygenase by multiple-site mutagenesis (2013), Appl. Microbiol. Biotechnol., 98, 4009-4020.
[de Gonzalo 2012] de Gonzalo, G.; Rodriguez, C.; Rioz-Martinez, A.; Gotor, V. Improvement of the biocatalytic properties of one phenylacetone monooxygenase mutant in hydrophilic organic solvents (2012), Enzyme Microb. Technol., 50, 43-49.
[Andrade 2011] Andrade, L.; Pedrozo, E.; Leite, H.; Brondani, P. Oxidation of organoselenium compounds. A study of chemoselectivity of phenylacetone monooxygenase (2011), J. Mol. Catal. B, 73, 63-66.
[Rodriguez 2012] Rodriguez, C.; De Gonzalo, G.; Gotor, V. Optimization of oxidative bioconversions catalyzed by phenylacetone monooxygenase from Thermobifida fusca (2012), J. Mol. Catal. B, 74, 138-143.
[Parra 2015] Parra, L.P.; Acevedo, J.P.; Reetz, M.T. Directed evolution of phenylacetone monooxygenase as an active catalyst for the Baeyer-Villiger conversion of cyclohexanone to caprolactone (2015), Biotechnol. Bioeng., 112, 1354-1364 .
[Carvalho 2017] Carvalho, A.T.P.; Dourado, D.F.A.R.; Skvortsov, T.; de Abreu, M.; Ferguson, L.J.; Quinn, D.J.; Moody, T.S.; Huang, M. Catalytic mechanism of phenylacetone monooxygenases for non-native linear substrates (2017), Phys. Chem. Chem. Phys., 19, 26851-26861 .
[Gran-Scheuch 2021] Gran-Scheuch, A.; Parra, L.; Fraaije, M. Systematic assessment of uncoupling in flavoprotein oxidases and monooxygenases (2021), ACS Sust. Chem. Eng., FEHLT, 0000 .
[Seo 2022] Seo, E.; Kim, M.; Park, S.; Park, S.; Oh, D.; Bornscheuer, U.; Park, J. Enzyme access tunnel engineering in Baeyer-Villiger monooxygenases to improve oxidative stability and biocatalyst performance (2022), Adv. Synth. Catal., 364, 555-564 .
[Parshin 2020] Parshin, P.D.; Pometun, A.A.; Martysuk, U.A.; Kleymenov, S.Y.; Atroshenko, D.L.; Pometun, E.V.; Savin, S.S.; Tishkov, V.I. Effect of His6-tag position on the expression and properties of phenylacetone monooxygenase from Thermobifida fusca (2020), Biochemistry (Moscow), 85, 575-582 .
[Purwani 2021] Purwani, N.N.; Martin, C.; Savino, S.; Fraaije, M.W. Modular assembly of phosphite dehydrogenase and phenylacetone monooxygenase for tuning cofactor regeneration (2021), Biomolecules, 11, 905 .
[Yang 2019] Yang, G.; Cang, R.; Shen, L.; Xue, F.; Huang, H.; Zhang, Z. Expanding the substrate scope of phenylacetone monooxygenase from Thermobifida fusca towards cyclohexanone by protein engineering (2019), Catal. Commun., 119, 159-163 .
[Carvalho 2018] Carvalho, A.T.P.; Dourado, D.F.A.R.; Skvortsov, T.; de Abreu, M.; Ferguson, L.J.; Quinn, D.J.; Moody, T.S.; Huang, M. Spatial requirement for PAMO for transformation of non-native linear substrates (2018), Phys. Chem. Chem. Phys., 20, 2558-2570 .